A drug

Properties
Formula: C19H17N5O
Exact mass: 331.1433
Mol weight: 331.37

Efficacy
Antineoplastic, Receptor tyrosine kinase inhibitor

Targets
KIT* (CD117) [HSA_VAR:3815v1]

Pathways of the targets
MAPK signaling pathway (hsa04010)
Ras signaling pathway (hsa04014)
PI3K-Akt signaling pathway (hsa04151)
Pathways in cancer (hsa05200)
Central carbon metabolism in cancer (hsa05230)

Class
Antineoplastic
DG01918  Tyrosine kinase inhibitor
DG01917  Receptor tyrosine kinase inhibitor

Name of this drug: Bezuclastinib (USAN/INN)
KEGG drug D12600

Classification
Drug groups > Antineoplastic > DG01918  Tyrosine kinase inhibitor > DG01917  Receptor tyrosine kinase inhibitor
Target-based classification of drugs > Protein kinases > Receptor tyrosine kinases (RTK) > PDGFR family > KIT* (CD117) [HSA_VAR:3815v1]

Cross-references
CAS: 1616385-51-3
PubChem: 497621013
PDB-CCD: WEJ[PDBj]
